Adenovirus E1A Proteins
Homo sapiens, Comparative Toxicogenomics Database, MeSH D017500

Adenovirus E1A Proteins analog results in decreased expression of protein:
- ERBB2 (PMID 19523934)

Adenovirus E1A Proteins binds to protein:
- RB1 (PMID 19523934)
